Reactions and enzymes of one metabolic pathway
1. S-adenosyl-L-methionine + a 5'-(N7-methyl 5'-triphosphoguanosine)-(purine-ribonucleotide)-[mRNA] = S-adenosyl-L-homocysteine + a 5'-(N7-methyl 5'-triphosphoguanosine)-(2'-O-methyl-purine-ribonucleotide)-[mRNA]
   enzyme: methyltransferase cap1 (EC 2.1.1.57) [Homo sapiens CMTR1; Mus musculus Cmtr1]
   note: natural substrates, nucleotide
   ids: KEGG R03922; MetaCyc 2.1.1.57-RXN; BRENDA BR47636,BS454498
2. S-adenosyl-L-methionine + 5'-(N7-methyl 5'-triphosphoguanosine)-(2'-O-methyl-ribonucleotide)-[mRNA] = S-adenosyl-L-homocysteine + 5'-(N7-methyl 5'-triphosphoguanosine)-(2'-O-methyl-ribonucleotide)-(2'-O-methyl-ribonucleotide)-[mRNA] + H+
   enzyme: methyltransferase cap2 (EC 2.1.1.296) [Homo sapiens CMTR2; Mus musculus Cmtr2]
   note: natural substrates, nucleotide
   ids: MetaCyc RXN-14928
Gene names in square brackets are Swiss-Prot proteins with that EC number.

Pathway: mRNA capping II (MetaCyc pathway; reactions matched in BKMS-react)